Epha8 (MGI:MGI:109378)
Organism: Mus musculus
Type: Gene Ontology causal activity model

Annotated activities:
- Epha8 acts causally upstream of or within cellular response to follicle-stimulating hormone stimulus [direct assay: PMID 23242526]
- Epha8 has protein binding; input Anks1 [physical interaction: PMID 20100865]